Mechanisms that induced optimal production of IFNG by NK cells: requirement of concomitant engagement of TLR3 and RLRs on mDCs and RLRs on NK cells by dsRNA
TLR3 and Rig-Like Receptor on Myeloid Dendritic Cells and Rig-Like Receptor on Human NK Cells Are Both Mandatory for Production of IFN-γ in Response to Double-Stranded RNA. Ivan Perrot, et al. J Immunol. ;185(4):2080-2088. PMC3545654, F7

Mechanisms that induced optimal production of IFN-γ by NK cells: requirement of concomitant engagement of TLR3 and RLRs on mDCs and RLRs on NK cells by dsRNA. Poly(I:C) that triggered both TLR3 and RLR pathway led to high level of IL-12 and type I IFN production by mDCs, whereas poly(A:U) that activated only TLR3 induced a high amount of type I IFN but low IL-12. In parallel, poly(I:C)—but not poly(A:U)—was able to directly activate NK cells via RLRs and allowed them to produce high level of IFN-γ in combination with IL-12. Cytotoxic potential of NK cells mostly dependent of the type I IFN produced by dsRNA-activated mDCs and not of a direct triggering by dsRNA was comparable with both poly(I:C) and poly(A:U).

Candidate Homo sapiens genes, from OCR of the figure and alias matching: TLR3, IFNA1, IL12A, IL12B
